Caption: Schematic diagram of mitogen-activated protein kinase (MAPK) signaling and stimulating effects of peroxynitrite. MAPKs are activated by a dual phosphorylation at a specific tripeptide motif, as indicated on the left, mediated by a conserved protein kinase cascade, involving MAPK kinases (MAPKK or MKK) and MAPK kinase kinases (MAPKKK or MKKK). The activation of the upstream MKKK is mediated by various cell surface receptors, including G protein-coupled receptors (GPCRs) and receptor tyrosine kinases (RTK), such as the receptor for epidermal growth factor (EGFR), which activate several small G proteins, such as Ras, Rho, Rac, and Cdc42. Three groups of MAPKs exist in mammalian cells, including extracellular signal-regulated protein kinase (ERK), p38 MAPK, and the c-Jun NH2-terminal kinase (JNK), whose upstream signaling intermediates include raf-1 and MKK1–2 (ERK pathway), MLK/Ask-1 (mixed lineage kinase/apoptosis-signal regulating kinase-1) and MEK 3–6 (p38), and MLK-1/Ask-1 and MKK 4–7 (JNK). Downstream targets of MAPKs are transcription factors, enzymes, and various proteins, which regulate cell growth, apoptosis, as well as inflammation. The Western blots at the bottom show the activation pattern of the three MAPKs, evidenced by their phosphorylation, induced in the cardiomyoblast cell line H9C2 by treatment with increasing concentrations of peroxynitrite. [Adapted from Pesse et al. ().]
Paper: Nitric Oxide and Peroxynitrite in Health and Disease. PÁL PACHER, et al. Physiol Rev. ;87(1):315-424. PMC2248324, FIG. 8
Pathway figure: Mitogen-activated protein kinase (MAPK) signaling and stimulating effects of peroxynitrite
